iECOK1_1307: genome-scale metabolic model of Escherichia coli IHE3034
A model in the BiGG Models knowledgebase.

The model has 2729 reactions, 1941 metabolites and 1303 genes. Metabolites by compartment: cytosol 1082, periplasm 474, extracellular space 385.

Subsystems (reactions, genes):
- Extracellular exchange: 384, 0
- Transport, Inner Membrane: 325, 230
- Transport, Outer Membrane Porin: 271, 6
- Glycerophospholipid Metabolism: 246, 24
- Cofactor and Prosthetic Group Biosynthesis: 228, 179
- Alternate Carbon Metabolism: 172, 149
- Nucleotide Salvage Pathway: 140, 77
- Cell Envelope Biosynthesis: 134, 51
- Inorganic Ion Transport and Metabolism: 119, 76
- Lipopolysaccharide Biosynthesis / Recycling: 56, 43
- Membrane Lipid Metabolism: 52, 15
- Oxidative Phosphorylation: 49, 90
- Transport, Outer Membrane: 43, 23
- Arginine and Proline Metabolism: 41, 39
- Murein Recycling: 37, 28
- Unassigned: 27, 32
- Purine and Pyrimidine Biosynthesis: 26, 22
- Reactions with no subsystem: 26, 29
- Tyrosine, Tryptophan, and Phenylalanine Metabolism: 23, 24
- tRNA Charging: 22, 23
- Glycolysis/Gluconeogenesis: 22, 32
- Transport Outer Membrane Porin: 20, 5
- Threonine and Lysine Metabolism: 19, 19
- Valine, Leucine, and Isoleucine Metabolism: 16, 15
- Murein Biosynthesis: 15, 10
- Transport: 15, 14
- Citric Acid Cycle: 14, 21
- Methionine Metabolism: 14, 13
- Cysteine Metabolism: 14, 25
- Glycine and Serine Metabolism: 14, 13
- Pentose Phosphate Pathway: 12, 12
- Pyruvate Metabolism: 11, 26
- Alanine and Aspartate Metabolism: 10, 12
- Histidine Metabolism: 10, 9
- Methylglyoxal Metabolism: 9, 8
- Nitrogen Metabolism: 9, 14
- Folate Metabolism: 9, 10
- Transport Inner Membrane: 9, 6
- Anaplerotic Reactions: 8, 10
- Lipopolysaccharide Biosynthesis,  Recycling: 8, 3
- Intracellular demand: 7, 0
- Transport; Inner Membrane: 7, 1
- Glutamate Metabolism: 6, 9
- Biomass and maintenance functions: 4, 1
- Glyoxylate Metabolism: 4, 4
- Exchange: 3, 3
- Lysine Metabolism: 3, 3
- iron metabolism: 2, 2
- Alternate Carbon source: 2, 1
- penicillin breakdown: 2, 4
- Lipopolysaccharide Biosynthesis Recycling: 2, 6
- Translation: 1, 1
- Transport Outer Membrane: 1, 5
- Histidine metabolism: 1, 0
- Tranpsort, Inner Membrane: 1, 1
- Tryptophan metabolism: 1, 1
- Aromatic Acid Breakdown: 1, 4
- Benzoate degradation: 1, 1
- purine metabolism: 1, 1

Biomass reaction E. coli biomass objective function (iJO1366) - WT - with 53.95 GAM estimate: 0.000223 10-Formyltetrahydrofolate [cytosol] + 0.000223 2-Demethylmenaquinol 8 [cytosol] + 2.5e-05 [2Fe-2S] iron-sulfur cluster [cytosol] + 0.000248 [4Fe-4S] iron-sulfur cluster [cytosol] + 0.000223 5-Methyltetrahydrofolate [cytosol] + 0.000279 Acetyl-CoA [cytosol] + 0.000223 Adenosylcobalamin [cytosol] + 0.499149 L-Alanine [cytosol] + 0.000223 S-Adenosyl-L-methionine [cytosol] + 0.28742 L-Arginine [cytosol] + 0.234232 L-Asparagine [cytosol] + 0.234232 L-Aspartate [cytosol] + 54.12 ATP [cytosol] + 0.000116 Bis-molybdopterin guanine dinucleotide [cytosol] + 2e-06 Biotin [cytosol] + 0.004952 Calcium [cytosol] + 0.000223 Chorismate [cytosol] + 0.004952 Chloride [cytosol] + 0.002944 Cardiolipin (tetrahexadecanoyl, n-C16:0) [periplasm] + 0.00229 Cardiolipin (tetrahexadec-9-enoyl, n-C16:1) [periplasm] + 0.00118 Cardiolipin (tetraoctadec-11-enoyl, n-C18:1) [periplasm] + 0.000168 Coenzyme A [cytosol] + 2.4e-05 Co2+ [cytosol] + 0.008151 Core oligosaccharide lipid A [extracellular space] + 0.129799 CTP [cytosol] + 0.000674 Copper [cytosol] + 0.088988 L-Cysteine [cytosol] + 0.024805 DATP [cytosol] + 0.025612 DCTP [cytosol] + 0.025612 DGTP [cytosol] + 0.024805 DTTP [cytosol] + 0.000223 Enterochelin [cytosol] + 0.000223 Flavin adenine dinucleotide oxidized [cytosol] + 0.006388 Fe2+ [cytosol] + 0.007428 Iron (Fe3+) [cytosol] + 0.255712 L-Glutamine [cytosol] + 0.255712 L-Glutamate [cytosol] + 0.595297 Glycine [cytosol] + 0.154187 Glycogen [cytosol] + 0.000223 Reduced glutathione [cytosol] + 0.209121 GTP [cytosol] + 48.7529 H2O [cytosol] + 0.000223 Heme O [cytosol] + 0.092056 L-Histidine [cytosol] + 0.282306 L-Isoleucine [cytosol] + 0.18569 Potassium [cytosol] + 0.437778 L-Leucine [cytosol] + 3e-06 Lipoate (protein bound) [cytosol] + 0.333448 L-Lysine [cytosol] + 3.1e-05 Malonyl CoA [cytosol] + 0.149336 L-Methionine [cytosol] + 0.008253 Magnesium [cytosol] + 0.000223 5,10-Methylenetetrahydrofolate [cytosol] + 0.000658 Manganese [cytosol] + 7e-06 Molybdate [cytosol] + 7e-06 Molybdopterin cytosine dinucleotide [cytosol] + 7e-06 Molybdopterin guanine dinucleotide [cytosol] + 0.000223 Menaquinol 8 [cytosol] + 0.001345 Two linked disacharide tripeptide murein units (uncrosslinked, middle of chain) [periplasm] + 0.000605 Two disacharide linked murein units, tripeptide crosslinked tetrapeptide (A2pm->D-ala) (middle of chain) [periplasm] + 0.005381 Two linked disacharide tetrapeptide murein units (uncrosslinked, middle of chain) [periplasm] + 0.005448 Two disacharide linked murein units, tetrapeptide corsslinked tetrapeptide (A2pm->D-ala) (middle of chain) [periplasm] + 0.000673 Three disacharide linked murein units (tetrapeptide crosslinked tetrapeptide (A2pm->D-ala) & tetrapeptide corsslinked tetrapeptide (A2pm->D-ala)) (middle of chain) [periplasm] + 0.001787 Nicotinamide adenine dinucleotide [cytosol] + 4.5e-05 Nicotinamide adenine dinucleotide - reduced [cytosol] + 0.000112 Nicotinamide adenine dinucleotide phosphate [cytosol] + 0.000335 Nicotinamide adenine dinucleotide phosphate - reduced [cytosol] + 0.012379 Ammonium [cytosol] + 0.000307 Nickel [cytosol] + 0.012366 Phosphatidylethanolamine (dihexadecanoyl, n-C16:0) [cytosol] + 0.031798 Phosphatidylethanolamine (dihexadecanoyl, n-C16:0) [periplasm] + 0.009618 Phosphatidylethanolamine (dihexadec-9enoyl, n-C16:1) [cytosol] + 0.024732 Phosphatidylethanolamine (dihexadec-9enoyl, n-C16:1) [periplasm] + 0.004957 Phosphatidylethanolamine (dioctadec-11-enoyl, n-C18:1) [cytosol] + 0.012747 Phosphatidylethanolamine (dioctadec-11-enoyl, n-C18:1) [periplasm] + 0.005707 Phosphatidylglycerol (dihexadecanoyl, n-C16:0) [cytosol] + 0.004892 Phosphatidylglycerol (dihexadecanoyl, n-C16:0) [periplasm] + 0.004439 Phosphatidylglycerol (dihexadec-9-enoyl, n-C16:1) [cytosol] + 0.003805 Phosphatidylglycerol (dihexadec-9-enoyl, n-C16:1) [periplasm] + 0.002288 Phosphatidylglycerol (dioctadec-11-enoyl, n-C18:1) [cytosol] + 0.001961 Phosphatidylglycerol (dioctadec-11-enoyl, n-C18:1) [periplasm] + 0.180021 L-Phenylalanine [cytosol] + 0.000223 Protoheme [cytosol] + 0.214798 L-Proline [cytosol] + 0.03327 Putrescine [cytosol] + 0.000223 Pyridoxal 5'-phosphate [cytosol] + 0.000223 Ubiquinol-8 [cytosol] + 0.000223 Riboflavin [cytosol] + 0.209684 L-Serine [cytosol] + 0.000223 Siroheme [cytosol] + 0.004126 Sulfate [cytosol] + 0.006744 Spermidine [cytosol] + 9.8e-05 Succinyl-CoA [cytosol] + 0.000223 5,6,7,8-Tetrahydrofolate [cytosol] + 0.000223 Thiamine diphosphate [cytosol] + 0.246506 L-Threonine [cytosol] + 0.055234 L-Tryptophan [cytosol] + 0.133993 L-Tyrosine [cytosol] + 5.5e-05 Undecaprenyl diphosphate [cytosol] + 0.140101 UTP [cytosol] + 0.411184 L-Valine [cytosol] + 0.000324 Zinc [cytosol] => 53.95 ADP [cytosol] + 53.95 H+ [cytosol] + 53.9459 Phosphate [cytosol] + 0.749831 Diphosphate [cytosol]

Biomass reaction E. coli biomass objective function (iJO1366) - core - with 53.95 GAM estimate: 0.000223 10-Formyltetrahydrofolate [cytosol] + 2.6e-05 [2Fe-2S] iron-sulfur cluster [cytosol] + 0.000223 2-Octaprenyl-6-hydroxyphenol [cytosol] + 0.00026 [4Fe-4S] iron-sulfur cluster [cytosol] + 0.513689 L-Alanine [cytosol] + 0.000223 S-Adenosyl-L-methionine [cytosol] + 0.295792 L-Arginine [cytosol] + 0.241055 L-Asparagine [cytosol] + 0.241055 L-Aspartate [cytosol] + 54.1248 ATP [cytosol] + 0.000122 Bis-molybdopterin guanine dinucleotide [cytosol] + 2e-06 Biotin [cytosol] + 0.005205 Calcium [cytosol] + 0.005205 Chloride [cytosol] + 0.000576 Coenzyme A [cytosol] + 2.5e-05 Co2+ [cytosol] + 0.133508 CTP [cytosol] + 0.000709 Copper [cytosol] + 0.09158 L-Cysteine [cytosol] + 0.026166 DATP [cytosol] + 0.027017 DCTP [cytosol] + 0.027017 DGTP [cytosol] + 0.026166 DTTP [cytosol] + 0.000223 Flavin adenine dinucleotide oxidized [cytosol] + 0.006715 Fe2+ [cytosol] + 0.007808 Iron (Fe3+) [cytosol] + 0.26316 L-Glutamine [cytosol] + 0.26316 L-Glutamate [cytosol] + 0.612638 Glycine [cytosol] + 0.215096 GTP [cytosol] + 48.6015 H2O [cytosol] + 0.094738 L-Histidine [cytosol] + 0.290529 L-Isoleucine [cytosol] + 0.195193 Potassium [cytosol] + 0.019456 KDO(2)-lipid IV(A) [extracellular space] + 0.450531 L-Leucine [cytosol] + 0.343161 L-Lysine [cytosol] + 0.153686 L-Methionine [cytosol] + 0.008675 Magnesium [cytosol] + 0.000223 5,10-Methylenetetrahydrofolate [cytosol] + 0.000691 Manganese [cytosol] + 7e-06 Molybdate [cytosol] + 0.013894 Two disacharide linked murein units, pentapeptide crosslinked tetrapeptide (A2pm->D-ala) (middle of chain) [periplasm] + 0.001831 Nicotinamide adenine dinucleotide [cytosol] + 0.000447 Nicotinamide adenine dinucleotide phosphate [cytosol] + 0.013013 Ammonium [cytosol] + 0.000323 Nickel [cytosol] + 0.017868 Phosphatidylethanolamine (dihexadecanoyl, n-C16:0) [cytosol] + 0.045946 Phosphatidylethanolamine (dihexadecanoyl, n-C16:0) [periplasm] + 0.054154 Phosphatidylethanolamine (dihexadec-9enoyl, n-C16:1) [cytosol] + 0.02106 Phosphatidylethanolamine (dihexadec-9enoyl, n-C16:1) [periplasm] + 0.185265 L-Phenylalanine [cytosol] + 0.000223 Protoheme [cytosol] + 0.221055 L-Proline [cytosol] + 0.000223 Pyridoxal 5'-phosphate [cytosol] + 0.000223 Riboflavin [cytosol] + 0.215792 L-Serine [cytosol] + 0.000223 Siroheme [cytosol] + 0.004338 Sulfate [cytosol] + 0.000223 5,6,7,8-Tetrahydrofolate [cytosol] + 0.000223 Thiamine diphosphate [cytosol] + 0.253687 L-Threonine [cytosol] + 0.056843 L-Tryptophan [cytosol] + 0.137896 L-Tyrosine [cytosol] + 5.5e-05 Undecaprenyl diphosphate [cytosol] + 0.144104 UTP [cytosol] + 0.423162 L-Valine [cytosol] + 0.000341 Zinc [cytosol] => 53.95 ADP [cytosol] + 53.95 H+ [cytosol] + 53.9457 Phosphate [cytosol] + 0.773903 Diphosphate [cytosol]